3-hydroxybutyrate dehydrogenase D-beta-hydroxybutyrate dehydrogenase (bdhA, PA2003)

Organism: Pseudomonas aeruginosa PAO1
Location: Cytoplasmic
General function: carbon utilization, cellular catabolic process, metabolic process
Specific function: 3-hydroxybutyrate dehydrogenase activity, oxidoreductase activity

Gene Ontology
Function: 3-hydroxybutyrate dehydrogenase activity; oxidoreductase activity
Process: carbon utilization; cellular catabolic process; metabolic process